SynGO synapse annotation of Rps13
GO-CAM causal activity model. Organism: Rattus norvegicus.
Rationale: 18/5/2018 Pim rule: NAS_CPLX_1 rationale: Ribosomes are present in the axonal compartment (Fig.1, RL22 used as marker protein using the RiboTag mouse line; electron and fluorescence microscopy) and protein translation is shown to occur in this compartment (PMID:27321671). RS13 is a generally accepted constituent of the ribosome. No functions of RS13 are known independent from the ribosomal complex. Inference to term "translation (GO:0006412)" occurs_in "presynapse (GO:0098793)" is trivial. C_ref CC: SynGO ID #1681 ("presynaptic ribosome") P_inf CC: SynGO ID #613 P_inf CC additional: - Bayes et al.(2012), PMID:23071613, TableS1, prep:psd - Distler et al.(2014), PMID:25211037, Table S1, prep:synapse Complex membership: RS13 protein is a fixed member of the 40S ribosomal subunit complex. - Shown in crystal structure (PMID:28138070, see Fig.1, name: us15) - GO annotations to "structural constituent of ribosome (GO:0003735)" (ISO and IEA). Experimental description: "PSD fractions were prepared from rat forebrains largely as previously described (4, 9)." p. 21004

Annotated activities:
1. activity of Rps13 [PMID 15020595]
   part of: translation at presynapse [PMID 15020595]

Gene products: Rps13